L-lysine biosynthesis via DAP pathway in Clostridium acetobutylicum (strain ATCC 824 / DSM 792 / JCM 1419 / IAM 19013 / LMG 5710 / NBRC 13948 / NRRL B-527 / VKM B-1787 / 2291 / W)

Class: Amino-acid biosynthesis

Sub-pathway: (S)-tetrahydrodipicolinate from L-aspartate
Step 3 of 4: 4-hydroxy-tetrahydrodipicolinate synthase 1, gene dapA1 (CA_C2378), UniProt Q97GI9, EC 4.3.3.7
  L-aspartate 4-semialdehyde + pyruvate = (2S,4S)-4-hydroxy-2,3,4,5-tetrahydrodipicolinate + H2O + H(+) [RHEA:34171]
  Location: Cytoplasm
  Evidence for the pathway: by sequence model
Step 3 of 4: 4-hydroxy-tetrahydrodipicolinate synthase 2, gene dapA2 (CA_C3600), UniProt Q97D80, EC 4.3.3.7
  L-aspartate 4-semialdehyde + pyruvate = (2S,4S)-4-hydroxy-2,3,4,5-tetrahydrodipicolinate + H2O + H(+) [RHEA:34171]
  Location: Cytoplasm
  Evidence for the pathway: by sequence model
Step 4 of 4: 4-hydroxy-tetrahydrodipicolinate reductase, gene dapB (CA_C2379), UniProt Q97GI8, EC 1.17.1.8
  (S)-2,3,4,5-tetrahydrodipicolinate + NAD(+) + H2O = (2S,4S)-4-hydroxy-2,3,4,5-tetrahydrodipicolinate + NADH + H(+) [RHEA:35323]
  (S)-2,3,4,5-tetrahydrodipicolinate + NADP(+) + H2O = (2S,4S)-4-hydroxy-2,3,4,5-tetrahydrodipicolinate + NADPH + H(+) [RHEA:35331]
  Location: Cytoplasm
  Evidence for the pathway: by sequence model

Sub-pathway: LL-2,6-diaminopimelate from (S)-tetrahydrodipicolinate (acetylase route)
Step 1 of 3: 2,3,4,5-tetrahydropyridine-2,6-dicarboxylate N-acetyltransferase, gene dapH (CA_C2381), UniProt Q97GI6, EC 2.3.1.89
  (S)-2,3,4,5-tetrahydrodipicolinate + acetyl-CoA + H2O = L-2-acetamido-6-oxoheptanedioate + CoA [RHEA:13085]
  Evidence for the pathway: by sequence model

Sub-pathway: DL-2,6-diaminopimelate from LL-2,6-diaminopimelate
Step 1 of 1: Diaminopimelate epimerase, gene dapF (CA_C2624), UniProt Q97FV2, EC 5.1.1.7
  (2S,6S)-2,6-diaminopimelate = meso-2,6-diaminopimelate [RHEA:15393]
  Location: Cytoplasm
  Function: Catalyzes the stereoinversion of LL-2,6-diaminopimelate (L,L-DAP) to meso-diaminopimelate (meso-DAP), a precursor of L-lysine and an essential component of the bacterial peptidoglycan.
  Evidence for the pathway: by sequence model
